Reaction: 2,6-Dichloroindophenol + Pentanoyl-CoA <-> trans-Pent-2-enoyl-CoA + Reduced 2,6-dichlorophenolindophenol (SABIO-RK)

Bos taurus: butyryl-CoA dehydrogenase (EC 1.3.8.1), ACADS (Q3ZBF6). Source: The suicide inactivation of ox liver short-chain acyl-CoA dehydrogenase by propionyl-CoA. Formation of an FAD adduct (PMID 4062874).
  Pentanoyl-CoA + 2,6-Dichloroindophenol => trans-Pent-2-enoyl-CoA + Reduced 2,6-dichlorophenolindophenol; tissue liver; rate law Michaelis-Menten; pH 7.6, 25 °C; kcat 3.3 s^-1